Polycystic kidney disease pathway
Homo sapiens pathway, WikiPathways WP2571
Classified as: kidney disease pathway; signaling pathway; kidney cell; polycystic kidney disease

A putative PKD pathway proposed in Torres 2009 (Figure 2), showing up or down regulated genes.


V2R antagonists from Wikipedia.

How the pathway is wired:
- (EGF, IGF1, VEGFB) binds (KDR, FLT1, ERBB2, IGF1R)
- (KDR, FLT1, ERBB2, IGF1R) leads to (NRAS, KRAS, HRAS)
- (NRAS, KRAS, HRAS) leads to BRAF
- BRAF leads to MAP2K2
- MAP2K2 leads to ERK1 (MAPK3)
- ERK1 (MAPK3) leads to TNF [nucleus]
- ERK1 (MAPK3) leads to RSK (RPS6KA1)
- ERK1 (MAPK3) inhibits (TSC2, TSC1)
- TNF [nucleus] -> TNF [nucleus] (transcription/translation)
- RSK (RPS6KA1) leads to TNF [nucleus]
- RSK (RPS6KA1) inhibits (TSC2, TSC1)
- (TSC2, TSC1) inhibits RHEB
- RHEB leads to MTOR
- MTOR leads to [Protein synthesis]
- [Protein synthesis] leads to CCND1 [nucleus]
- CFTR inhibitors inhibits CFTR
- Ca²⁺ -- Ca²⁺ [ER] (stimulated by PKD1:PKD2 complex)
- TKIs inhibits (KDR, FLT1, ERBB2, IGF1R)
- TNF antagonist inhibits TNF
- TNF leads to IKBKB
- IKBKB inhibits (TSC2, TSC1)
- Triptolide leads to PKD2 [ER]
- PKD2 [ER] leads to Ca²⁺
- Ca²⁺ leads to PDE1A
- Ca²⁺ inhibits ADCY6
- KCa3.1 inhibitors inhibits KCNN4
- PKA (PRKACG) stimulates CFTR
- Ca²⁺ -- Ca²⁺ [ER] (stimulated by SOC:PKD1:2xPKD2 complex)
- Ca²⁺ [ER] -- Ca²⁺ [ER]
- Ca²⁺ [ER] -- Ca²⁺ (stimulated by PKD2 [ER])
- Ca²⁺ [ER] -- Ca²⁺
- Src inhibitors inhibits SRC
- SRC leads to (NRAS, KRAS, HRAS)
- PKA (PRKACG) leads to SRC
- (Cl⁻, Na⁺, K⁺) leads to (Na⁺, Cl⁻, K⁺) (catalysed by NKCC1 (SLC12A2))
- (Na⁺, Cl⁻, K⁺) leads to (Na⁺, K⁺) (catalysed by Na+/K+-ATPase)
- K⁺ -- K⁺ (catalysed by KCNN4)
- Cl⁻ -- Cl⁻ (catalysed by CFTR)
- MEK inhibitors inhibits MAP2K2
- CTNNB1 leads to CCND1 [nucleus]
- CTNNB1 leads to Proteasome (promoted by GSK3B)
- ATP leads to cAMP (catalysed by ADCY6)
- cAMP leads to AMP
- cAMP leads to PKA (PRKACG)
- Metformin leads to AMPK (PRKAA1, PRKAA2, PRKAB1, PRKAB2, PRKAG1, PRKAG2, PRKAG3)
- AMPK (PRKAA1, PRKAA2, PRKAB1, PRKAB2, PRKAG1, PRKAG2, PRKAG3) leads to (TSC2, TSC1)
- PLCG2 leads to IP3
- ATP leads to ADP (catalysed by Na+/K+-ATPase)
- ADP leads to AMP
- AMP leads to AMPK (PRKAA1, PRKAA2, PRKAB1, PRKAB2, PRKAG1, PRKAG2, PRKAG3) (with LKB1 (STK11))
- mTOR inhibitors inhibits MTOR
- Somatostatin binds SSTR2
- Vasopressin binds V2R (AVPR2)
- CDK inhibitors inhibits CCND1 [nucleus]
- V2RA (Mozavaptan, lixivaptan, Satavaptan, Tolvaptan) inhibits V2R (AVPR2)
- sFRP4 leads to (WNT1, WNT2, WNT2B, WNT3, WNT3A, WNT4, WNT5A, WNT5B, WNT6, WNT7B, WNT8A, WNT8B, WNT9A, WNT9B, WNT10A, WNT10B, WNT11, WNT16, WNT7A)
- sFRP4 inhibits (WNT1, WNT2, WNT2B, WNT3, WNT3A, WNT4, WNT5A, WNT5B, WNT6, WNT7B, WNT8A, WNT8B, WNT9A, WNT9B, WNT10A, WNT10B, WNT11, WNT16, WNT7A)
- (WNT1, WNT2, WNT2B, WNT3, WNT3A, WNT4, WNT5A, WNT5B, WNT6, WNT7B, WNT8A, WNT8B, WNT9A, WNT9B, WNT10A, WNT10B, WNT11, WNT16, WNT7A) modifies (FZD1, FZD2, FZD3, FZD4, FZD5, FZD6, FZD7, FZD8, FZD9, FZD10)
- (FZD1, FZD2, FZD3, FZD4, FZD5, FZD6, FZD7, FZD8, FZD9, FZD10) leads to (DVL1, DVL2, DVL3)
- (DVL1, DVL2, DVL3) inhibits GSK3B
- GSK3B leads to (TSC2, TSC1)

Also drawn, without a connecting line: GNAI1; GNAI2; GNAS; GNAI3

Members (85): FZD1, FZD2, FZD3, FZD4, FZD5, FZD6, FZD7, FZD8, FZD9, FZD10, WNT1, WNT2, WNT2B, WNT3, WNT3A, WNT4, WNT5A, WNT5B, WNT6, WNT7B, WNT8A, WNT8B, WNT9A, WNT9B, WNT10A, WNT10B, WNT11, WNT16, NRAS, TNF, WNT7A, KRAS, CCND1, IKBKB, PKD1, MTOR, HRAS, DVL1, PRKAA1, KDR, RHEB, TSC2, RPS6KA1, TSC1, MAPK3, MAP2K2, GSK3B, PDE1A, ADCY6, PRKACG, BRAF, SRC, PKD2, PLCG2, EGF, IGF1, VEGFB, CFTR, SSTR2, AVPR2, GNAS, SFRP4, STK11, FOS, JUN, MYC, SLC12A2, KCNN4, CTNNB1, DVL2, DVL3, GNAI1, GNAI2, GNAI3, GNA11, GNAQ, FLT1, ERBB2, IGF1R, PRKAA2, PRKAB1, PRKAB2, PRKAG1, PRKAG2, PRKAG3

Compounds: mTOR inhibitors, K⁺ (CHEBI:29103), Mozavaptan (CHEBI:135694), Cl⁻ (CHEBI:17996), Na⁺ (CHEBI:29101), lixivaptan (Wikidata Q6659958), AMP (CHEBI:16027), Ca²⁺ (CHEBI:29108), cAMP (CHEBI:17489), Metformin (CHEBI:6801), IP3 (CHEBI:16595), Triptolide (CHEBI:9747), Somatostatin (HMDB0013072), Vasopressin (HMDB0001980), ADP (CHEBI:16761), ATP (CHEBI:15422), Satavaptan (Wikidata Q7425965), Tolvaptan (CHEBI:32246), TNF antagonist, CFTR inhibitors, KCa3.1 inhibitors, Src inhibitors, MEK inhibitors, CDK inhibitors (CHEBI:82665), TKIs

Linked pathways: Protein synthesis
Diagram labels: Nucleus
Notes on components:
- PKD1: Also known as PKD1.
- PKD2: Also known as PKD2.
References:
- Growth hormone synthesis, secretion and action https://www.genome.jp/pathway/hsa04935. URL https://www.genome.jp/pathway/hsa04935
- Torres VE et al. (2009) Autosomal dominant polycystic kidney disease: the last 3 years. Kidney Int. PMID 19455193